Transcription factor: DAP (death associated protein)
Species: Homo sapiens
Database: OmniPath curated transcription factor targets

Targets, with the resources that list them (1):
- NEUROD1 (neuronal differentiation 1): KEGG
